YAP/TAZ by core components of Hippo signaling pathway
The Role of Photoactivated and Non-Photoactivated Verteporfin on Tumor. Changran Wei, et al. Front Pharmacol. 2020;11:557429. PMC7593515, F2

Regulation of YAP/TAZ by core components of Hippo signaling pathway.

Possible Homo sapiens genes, matched automatically to the figure's text: NF2, MST1, SAV1, LATS1, LATS2, AXL
